# Diminazene
KEGG compound C18388

[Properties]
- Formula: C14H15N7
- Exact mass: 281.1389
- Mol weight: 281.32

[Cross-references]
- CAS: 536-71-0
- PubChem: 124489062
- PDB-CCD: BRN[PDBj]
